Genome-wide transcriptome profiling of radish (Raphanus sativus L.) in response to vernalization
Genome-wide transcriptome profiling of radish (Raphanus sativus L.) in response to vernalization. Chen Liu, et al. PLoS One. 2017;12(5):e0177594. PMC5428929, F6

The genes in colored rectangular box are DEGs in RT vs. VE, and that in colored rhombic box are DEGs in VE vs. VL. The up-regulated genes are in red and the down-regulated genes are in green.

Candidate Homo sapiens genes, from OCR of the figure and alias matching: ELF3, PRR9, PRR3, TAM
